Ubiquinone biosynthesis in Nitrosomonas europaea (strain ATCC 19718 / CIP 103999 / KCTC 2705 / NBRC 14298)

Class: Cofactor biosynthesis

Member: 3-demethoxyubiquinol 3-hydroxylase, gene coq7 (NE1669), UniProt Q82U40, EC 1.14.99.60
  a 5-methoxy-2-methyl-3-(all-trans-polyprenyl)benzene-1,4-diol + AH2 + O2 = a 3-demethylubiquinol + A + H2O [RHEA:50908]
  Cofactors: Fe cation
  Location: Cell membrane; Peripheral membrane protein
  Function: Catalyzes the hydroxylation of 2-nonaprenyl-3-methyl-6-methoxy-1,4-benzoquinol during ubiquinone biosynthesis.
  Evidence for the pathway: by sequence model
Member: 4-hydroxybenzoate octaprenyltransferase, gene ubiA (NE1838), UniProt Q82TP2, EC 2.5.1.39
  all-trans-octaprenyl diphosphate + 4-hydroxybenzoate = 4-hydroxy-3-(all-trans-octaprenyl)benzoate + diphosphate [RHEA:27782]
  Cofactors: Mg(2+)
  Location: Cell inner membrane; Multi-pass membrane protein
  Function: Catalyzes the prenylation of para-hydroxybenzoate (PHB) with an all-trans polyprenyl group. Mediates the second step in the final reaction sequence of ubiquinone-8 (UQ-8) biosynthesis, which is the condensation of the polyisoprenoid side chain with PHB, generating the first membrane-bound Q intermediate 3-octaprenyl-4-hydroxybenzoate.
  Evidence for the pathway: by sequence model
Member: Probable chorismate pyruvate-lyase, gene ubiC (NE1837), UniProt Q82TP3, EC 4.1.3.40
  chorismate = 4-hydroxybenzoate + pyruvate [RHEA:16505]
  Location: Cytoplasm
  Evidence for the pathway: by sequence model
Member: 3-octaprenyl-4-hydroxybenzoate carboxy-lyase, gene ubiD (NE1839), UniProt Q82TP1, EC 4.1.1.98
  a 4-hydroxy-3-(all-trans-polyprenyl)benzoate + H(+) = a 2-(all-trans-polyprenyl)phenol + CO2 [RHEA:41680]
  Cofactors: prenylated FMN, Mn(2+)
  Location: Cell membrane; Peripheral membrane protein
  Function: Catalyzes the decarboxylation of 3-octaprenyl-4-hydroxy benzoate to 2-octaprenylphenol, an intermediate step in ubiquinone biosynthesis.
  Evidence for the pathway: by sequence model
Member: Ubiquinone/menaquinone biosynthesis C-methyltransferase UbiE, gene ubiE (NE1146), UniProt Q81ZZ8, EC 2.1.1.163, 2.1.1.201
  a 2-demethylmenaquinol + S-adenosyl-L-methionine = a menaquinol + S-adenosyl-L-homocysteine + H(+) [RHEA:42640]
  a 2-methoxy-6-(all-trans-polyprenyl)benzene-1,4-diol + S-adenosyl-L-methionine = a 5-methoxy-2-methyl-3-(all-trans-polyprenyl)benzene-1,4-diol + S-adenosyl-L-homocysteine + H(+) [RHEA:28286]
  Evidence for the pathway: by sequence model
Member: Ubiquinone biosynthesis O-methyltransferase, gene ubiG (NE2547), UniProt Q81ZZ2, EC 2.1.1.222, 2.1.1.64
  a 3-demethylubiquinol + S-adenosyl-L-methionine = a ubiquinol + S-adenosyl-L-homocysteine + H(+) [RHEA:44380]
  a 3-(all-trans-polyprenyl)benzene-1,2-diol + S-adenosyl-L-methionine = a 2-methoxy-6-(all-trans-polyprenyl)phenol + S-adenosyl-L-homocysteine + H(+) [RHEA:31411]
  Function: O-methyltransferase that catalyzes the 2 O-methylation steps in the ubiquinone biosynthetic pathway.
  Evidence for the pathway: by sequence model
